# Dihydromonacolin L-[lovastatin nonaketide synthase] thioesterase (gene LOVG, UniProt Q9Y7C9, HMDBP13624); also called Esterase lovG, Lovastatin biosynthesis cluster protein G

Organism: Aspergillus terreus
EC: 3.1.2.31
Specific function: Esterase; part of the gene cluster that mediates the biosynthesis of lovastatin (also known as mevinolin, mevacor or monacolin K), a hypolipidemic inhibitor of (3S)-hydroxymethylglutaryl-coenzyme A (HMG-CoA) reductase (HMGR) (PubMed:10334994, PubMed:12929390, PubMed:21495633). The first step in the biosynthesis of lovastatin is the production of dihydromonacolin L acid by the lovastatin nonaketide synthase lovB and the trans-acting enoyl reductase lovC via condensation of one acetyl-CoA unit and 8 malonyl-CoA units (PubMed:10334994, PubMed:10381407, PubMed:19900898, PubMed:22733743). Dihydromonacolin L acid is released from lovB by the thioesterase lovG (PubMed:23653178). Next, dihydromonacolin L acid is oxidized by the dihydromonacolin L monooxygenase lovA twice to form monacolin J acid (PubMed:12929390, PubMed:21495633). The 2-methylbutyrate moiety of lovastatin is synthesized by the lovastatin diketide synthase lovF via condensation of one acetyl-CoA unit and one malonyl-CoA unit (PubMed:19530726, PubMed:21069965). Finally, the covalent attachment of this moiety to monacolin J acid is catalyzed by the transesterase lovD to yield lovastatin (PubMed:10334994, PubMed:17113998, PubMed:18988191, PubMed:19875080, PubMed:24727900). LovD has broad substrate specificity and can also convert monacolin J to simvastatin using alpha-dimethylbutanoyl-S-methyl-3-mercaptopropionate (DMB-S-MMP) as the thioester acyl donor, and can also catalyze the reverse reaction and function as hydrolase in vitro (PubMed:19875080). LovD has much higher activity with LovF-bound 2-methylbutanoate than with free diketide substrates (PubMed:21069965).Esterase that catalyzes the release of covalently bound dihydromonacolin L from LovB during lovastatin biosynthesis.
Domains: FSH1 (PF03959)

## Pathways
lovastatin biosynthesis

## Associated metabolites
HMG-CoA

## Gene Ontology
Molecular function: hydrolase activity

## References
PMID 10334994, PMID 6933445, PMID 10381407, PMID 12929390, PMID 17113998, PMID 18988191, PMID 19875080, PMID 19530726, PMID 19900898, PMID 21069965, PMID 21495633, PMID 23653178, PMID 29236027, PMID 29932104, PMID 22733743, PMID 24727900